# S-adenosyl-L-methionine:3-hydroxy-2-methoxy-5-methyl-6-(all-trans-polyprenyl)-1,4-benzoquinone 3-O-methyltransferase
KEGG reaction R08781

Equation
2-Polyprenyl-3-methyl-5-hydroxy-6-methoxy-1,4-benzoquinone + S-Adenosyl-L-methionine <=> Ubiquinone + S-Adenosyl-L-homocysteine

Compounds
  S-Adenosyl-L-methionine (C00019, C15H22N6O5S)
  S-Adenosyl-L-homocysteine (C00021, C14H20N6O5S)
  Ubiquinone (C00399, C14H18O4(C5H8)n)
  2-Polyprenyl-3-methyl-5-hydroxy-6-methoxy-1,4-benzoquinone (C17562, C13H16O4(C5H8)n)

Substrate-product pairs
  S-Adenosyl-L-methionine / S-Adenosyl-L-homocysteine (RC00003)
  Ubiquinone / 2-Polyprenyl-3-methyl-5-hydroxy-6-methoxy-1,4-benzoquinone (RC01895)

Pathways
  Ubiquinone and other terpenoid-quinone biosynthesis (map00130)
  Metabolic pathways (map01100)
  Biosynthesis of secondary metabolites (map01110)
  Biosynthesis of cofactors (map01240)

Modules
  Ubiquinone biosynthesis, eukaryotes, 4-hydroxybenzoate + polyprenyl-PP => ubiquinone (M00128)

Enzymes
  3-demethylubiquinol 3-O-methyltransferase (EC 2.1.1.64)

Orthologs
  polyprenyldihydroxybenzoate methyltransferase / 3-demethylubiquinol 3-O-methyltransferase (COQ3, K00591): human COQ3; budding yeast COQ3; Arabidopsis COQ3

Comment
  general reaction (see R02175, R07235 and R05614, n=5-9)

Cross-references
  RHEA: 44383
